Curated chemical-gene interactions, Comparative Toxicogenomics Database
Organism: Rattus norvegicus

Effects on cell and tissue processes:
- [Indomethacin affects carboxylic acid metabolic process] which results in increased abundance of the compound, in Kidney (PMID 36868495)

Compound: 2-methylhippuric acid (MeSH C026113)
